Relations between molecules in a Homo sapiens pathway from INOH.
The pairs below are inferred automatically from reactions and complexes. Any citations are for those, not for the pair itself. Where INOH names a whole class, such as kinases, every member is listed, tested or not.

Each of UTP, UDP-N-acetyl-alpha-D-glucosamine is consumed under control of UAP1.
2-acetamido-2-deoxy-D-glucopyranose 1-phosphate is consumed under control of UAP1 [PMID 9603950].
Each of UTP, 2-acetamido-2-deoxy-D-glucopyranose 1-phosphate is used to produce UDP-N-acetyl-alpha-D-glucosamine.
UDP-N-acetyl-alpha-D-glucosamine is used to produce 2-acetamido-2-deoxy-D-glucopyranose 1-phosphate, UTP.
UAP1 controls production of 2-acetamido-2-deoxy-D-glucopyranose 1-phosphate, UDP-N-acetyl-alpha-D-glucosamine, UTP.
Diphosphate reacts with UDP-N-acetyl-alpha-D-glucosamine.
UTP reacts with 2-acetamido-2-deoxy-D-glucopyranose 1-phosphate.

Genes (1): UAP1
Small molecules (4): 2-acetamido-2-deoxy-D-glucopyranose 1-phosphate; Diphosphate; UDP-N-acetyl-alpha-D-glucosamine; UTP

Pathway: UTP + N-Acetyl-D-glucosamine 1-phosphate = Pyrophosphate + UDP-N-acetyl-D-glucosamine ( Aminosugars metabolism )